Phytotoxin biosynthesis in Alternaria solani

Class: Phytotoxin biosynthesis

Member: Prosolanapyrone synthase, gene sol1, UniProt D7UQ44, EC 3.2.1.-
  Function: Prosolanapyrone synthase; part of the gene cluster that mediates the biosynthesis of the phytotoxin solanapyrone, a causal agent of early blight disease of potato and tomato (PubMed:20486243). The prosolanapyrone synthase sol1 is a polyketide synthase that produces the octaketide desmethylprosolanapyrone I via sequential condensations of 7 malonyl-CoA units with one acetyl-CoA unit, and one methylation step (PubMed:20486243). The octaketide backbone is further methylated by the sol2 O-methyltransferase to yield prosolanapyrone I (PubMed:20486243). Prosolanapyrone I is hydroxylated to prosolanapyrone II by the cytochrome P450 monooxygenase sol6 (PubMed:20486243). The solanapyrone synthase sol5 then catalyzes the oxidation of prosolanapyrone II and the subsequent Diels Alder cycloisomerization of the product prosolanapyrone III to solanapyrones A and D (PubMed:18256508, PubMed:9659400). Solanapyrones A and D are then converted into solanapyrones B and E, respectively, by the sol3 dehydrogenase (PubMed:20486243).
  Evidence for the pathway: curator inference (PMID:20486243)
Member: O-methyltransferase sol2, gene sol2, UniProt D7UQ43, EC 2.1.1.-
  Function: O-methyltransferase; part of the gene cluster that mediates the biosynthesis of the phytotoxin solanapyrone, a causal agent of early blight disease of potato and tomato (PubMed:20486243). The prosolanapyrone synthase sol1 is a polyketide synthase that produces the octaketide desmethylprosolanapyrone I via sequential condensations of 7 malonyl-CoA units with one acetyl-CoA unit, and one methylation step (PubMed:20486243). The octaketide backbone is further methylated by the sol2 O-methyltransferase to yield prosolanapyrone I (PubMed:20486243). Prosolanapyrone I is hydroxylated to prosolanapyrone II by the cytochrome P450 monooxygenase sol6 (PubMed:20486243). The solanapyrone synthase sol5 then catalyzes the oxidation of prosolanapyrone II and the subsequent Diels Alder cycloisomerization of the product prosolanapyrone III to solanapyrones A and D (PubMed:18256508, PubMed:9659400). Solanapyrones A and D are then converted into solanapyrones B and E, respectively, by the sol3 dehydrogenase (PubMed:20486243).
  Evidence for the pathway: curator inference (PMID:20486243)
Member: Short chain dehydrogenase sol3, gene sol3, UniProt D7UQ42, EC 1.1.1.-
  Function: Short chain dehydrogenase; part of the gene cluster that mediates the biosynthesis of the phytotoxin solanapyrone, a causal agent of early blight disease of potato and tomato (PubMed:20486243). The prosolanapyrone synthase sol1 is a polyketide synthase that produces the octaketide desmethylprosolanapyrone I via sequential condensations of 7 malonyl-CoA units with one acetyl-CoA unit, and one methylation step (PubMed:20486243). The octaketide backbone is further methylated by the sol2 O-methyltransferase to yield prosolanapyrone I (PubMed:20486243). Prosolanapyrone I is hydroxylated to prosolanapyrone II by the cytochrome P450 monooxygenase sol6 (PubMed:20486243). The solanapyrone synthase sol5 then catalyzes the oxidation of prosolanapyrone II and the subsequent Diels Alder cycloisomerization of the product prosolanapyrone III to solanapyrones A and D (PubMed:18256508, PubMed:9659400). Solanapyrones A and D are then converted into solanapyrones B and E, respectively, by the sol3 dehydrogenase (PubMed:20486243).
  Evidence for the pathway: curator inference (PMID:20486243)
Member: Bifunctional solanapyrone synthase, gene sol5, UniProt D7UQ40, EC 1.1.3.42, 5.5.1.20
  prosolanapyrone II + O2 => prosolanapyrone III + H2O2 [RHEA:31679] PMID:18256508, PMID:20486243, PMID:9659400
  prosolanapyrone III => (-)-solanapyrone A [RHEA:31683] PMID:18256508, PMID:20486243, PMID:9659400
  prosolanapyrone III => solanapyrone D [RHEA:75143] PMID:18256508, PMID:20486243, PMID:9659400
  Cofactors: FAD
  Evidence for the pathway: experimental (PMID:18256508, PMID:20486243, PMID:9659400)
Member: Cytochrome P450 monooxygenase sol6, gene sol6, UniProt D7UQ39, EC 1.-.-.-
  Cofactors: heme
  Location: Membrane; Single-pass membrane protein
  Function: Cytochrome P450 monooxygenase; part of the gene cluster that mediates the biosynthesis of the phytotoxin solanapyrone, a causal agent of early blight disease of potato and tomato (PubMed:20486243). The prosolanapyrone synthase sol1 is a polyketide synthase that produces the octaketide desmethylprosolanapyrone I via sequential condensations of 7 malonyl-CoA units with one acetyl-CoA unit, and one methylation step (PubMed:20486243). The octaketide backbone is further methylated by the sol2 O-methyltransferase to yield prosolanapyrone I (PubMed:20486243). Prosolanapyrone I is hydroxylated to prosolanapyrone II by the cytochrome P450 monooxygenase sol6 (PubMed:20486243). The solanapyrone synthase sol5 then catalyzes the oxidation of prosolanapyrone II and the subsequent Diels Alder cycloisomerization of the product prosolanapyrone III to solanapyrones A and D (PubMed:18256508, PubMed:9659400). Solanapyrones A and D are then converted into solanapyrones B and E, respectively, by the sol3 dehydrogenase (PubMed:20486243).
  Evidence for the pathway: curator inference (PMID:20486243)
